SynGO synapse annotation of Rps28
GO-CAM causal activity model. Organism: Mus musculus.
Rationale: 18/5/2018 Pim rule: NAS_CPLX_1 rationale: Ribosomes are present in the axonal compartment (Fig.1, RL22 used as marker protein using the RiboTag mouse line; electron and fluorescence microscopy) and protein translation is shown to occur in this compartment (PMID:27321671). RS28 is a generally accepted constituent of the ribosome. No functions of RS28 are known independent from the ribosomal complex. Inference to term "ribosome (GO:0005840)" part_of "presynapse (GO:0098793)" is trivial. C_ref CC: SynGO ID #1681 ("presynaptic ribosome") P_inf CC: SynGO ID #3213 P_inf CC additional: - Bayes et al.(2012), PMID:23071613, TableS1, prep:psd - Distler et al.(2014), PMID:25211037, Table S1, prep:synapse Complex membership: RS28 protein is a fixed member of the 40S ribosomal subunit complex. - Shown in crystal structure (PMID:28138070, see Fig.1, name: es28) - GO annotations to "structural constituent of ribosome (GO:0003735)" (ISO and IEA). Experimental description: "In-depth protein profiling of the postsynaptic density from mouse hippocampus using data-independent acquisition proteomics."
Gene products: Rps28

Annotated activities:
1. activity of Rps28 [author statement without traceable support: PMID 25211037]
   occurs in: ribosome (part of presynapse) [PMID 25211037]